Methylglyoxal degradation in Hamiltonella defensa subsp. Acyrthosiphon pisum (strain 5AT)

Class: Secondary metabolite metabolism

Sub-pathway: (R)-lactate from methylglyoxal
Step 2 of 2: Hydroxyacylglutathione hydrolase, gene gloB (HDEF_2129), UniProt C4K7Z9, EC 3.1.2.6
  an S-(2-hydroxyacyl)glutathione + H2O = a 2-hydroxy carboxylate + glutathione + H(+) [RHEA:21864]
  Cofactors: Zn(2+)
  Evidence for the pathway: by sequence model
